A compound

## Properties
Formula: C12H10O4S
Exact mass: 250.03
Mol weight: 250.2704

This compound is 4,4'-Sulfonyldiphenol.
KEGG compound C14216
Also called: Bisphenol S; 1,1'-Sulfonylbis(4-hydroxybenzene)

## Cross-references
CAS: 80-09-1
PubChem: 7847026
ChEBI: 34372
PDB-CCD: 6JD[PDBj]
NIKKAJI: J10.509K
